# UBR5 (ubiquitin protein ligase E3 component n-recognin 5)

Organism: Homo sapiens
Source: CollecTRI2
Regulator class: candidate transcription cofactor
Content: signed links from curated resources and from text mining of abstracts (ExTRI2); counts in brackets are statements of an increase or a decrease

Activated targets (20):
- TNF (tumor necrosis factor): ExTRI2; PMID 22695613
- IL6 (interleukin 6): ExTRI2; PMID 32339205
- AQP3 (aquaporin 3 (Gill blood group)): ExTRI2; PMID 32537370
- CD274 (CD274 molecule): ExTRI2 (3 up, 0 down); PMID 35836797
- EIF2AK2 (eukaryotic translation initiation factor 2 alpha kinase 2): ExTRI2; PMID 35836797
- AKT1 (AKT serine/threonine kinase 1): ExTRI2; PMID 33052072
- RPS6KA2 (ribosomal protein S6 kinase A2): ExTRI2; PMID 33052072
- CHEK2 (checkpoint kinase 2): ExTRI2; PMID 17074762, 18073532
- CDKN1A (cyclin dependent kinase inhibitor 1A): ExTRI2; PMID 33576531
- CTNNB1 (catenin beta 1): ExTRI2 (4 up, 1 down); PMID 21118991, 32914356, 35551175, 18076571
- IRF1 (interferon regulatory factor 1): ExTRI2; PMID 35836797
- CDH1 (cadherin 1): ExTRI2 (2 up, 0 down); PMID 28330927, 35551175
- GSK3B (glycogen synthase kinase 3 beta): ExTRI2; PMID 33052072
- STAT1 (signal transducer and activator of transcription 1): ExTRI2; PMID 35836797
- PTK2B (protein tyrosine kinase 2 beta): ExTRI2 (2 up, 0 down); PMID 37098808
- ATM (ATM serine/threonine kinase): ExTRI2; PMID 25092319
- AXIN1 (axin 1): ExTRI2; PMID 18076571
- SHH (sonic hedgehog signaling molecule): ExTRI2; PMID 27299863
- BCL2 (BCL2 apoptosis regulator): ExTRI2; PMID 32468011
- MYOCD (myocardin): ExTRI2; PMID 20167605

Repressed targets (40):
- TP53BP1 (tumor protein p53 binding protein 1): ExTRI2; PMID 22884692
- BAX (BCL2 associated X, apoptosis regulator): ExTRI2; PMID 27721409
- RARA (retinoic acid receptor alpha): ExTRI2; PMID 37478846
- XRCC3 (X-ray repair cross complementing 3): ExTRI2; PMID 34897998
- MYC (MYC proto-oncogene, bHLH transcription factor): ExTRI2 (0 up, 4 down); PMID 32029551, 33208877
- TOPBP1 (DNA topoisomerase II binding protein 1): ExTRI2; PMID 33010150
- IL12B (interleukin 12B): ExTRI2; PMID 22028071
- CAPZA1 (capping actin protein of muscle Z-line subunit alpha 1): ExTRI2 (0 up, 3 down); PMID 33777788, 34046366
- TP53 (tumor protein p53): ExTRI2 (2 up, 5 down); PMID 22374670, 23499005, 31365120, 33293516, 23622513
- BCL2L11 (BCL2 like 11): ExTRI2; PMID 31392083
- SOX2 (SRY-box transcription factor 2): ExTRI2 (0 up, 2 down); PMID 30894683
- KAT5 (lysine acetyltransferase 5): ExTRI2 (0 up, 3 down); PMID 26234678
- CCL11 (C-C motif chemokine ligand 11): ExTRI2; PMID 22028071
- CDC73 (cell division cycle 73): ExTRI2; PMID 37855385
- WNK1 (WNK lysine deficient protein kinase 1): ExTRI2 (0 up, 2 down); PMID 35442829
- PAIP2 (poly(A) binding protein interacting protein 2): ExTRI2 (0 up, 2 down); PMID 16601676
- CCL4 (C-C motif chemokine ligand 4): ExTRI2; PMID 22028071
- UBE3A (ubiquitin protein ligase E3A): ExTRI2; PMID 21228227
- BAK1 (BCL2 antagonist/killer 1): ExTRI2; PMID 31392083
- FANCD2 (FA complementation group D2): ExTRI2; PMID 34897998
- IFNB1 (interferon beta 1): ExTRI2; PMID 33031466
- FBP1 (fructose-bisphosphatase 1): ExTRI2 (0 up, 2 down); PMID 33122826
- C9orf72 (C9orf72-SMCR8 complex subunit): ExTRI2; PMID 37317656
- OTUD5 (OTU deubiquitinase 5): ExTRI2; PMID 25470037
- RXRA (retinoid X receptor alpha): ExTRI2; PMID 37478846
- MAPK14 (mitogen-activated protein kinase 14): ExTRI2 (1 up, 1 down); PMID 32468011
- CCL2 (C-C motif chemokine ligand 2): ExTRI2; PMID 22028071
- BRCA1 (BRCA1 DNA repair associated): ExTRI2; PMID 22884692
- HTT (huntingtin): ExTRI2; PMID 30038412
- RPL23 (ribosomal protein L23): ExTRI2 (0 up, 2 down); PMID 29991511
- GKN1 (gastrokine 1): ExTRI2 (0 up, 2 down); PMID 27590582
- CCP110 (centriolar coiled-coil protein 110): ExTRI2; PMID 34259627
- ACVRL1 (activin A receptor like type 1): ExTRI2 (1 up, 1 down); PMID 24189493
- ATMIN (ATM interactor): ExTRI2 (0 up, 2 down); PMID 34321465, 36626032
- TRAF3 (TNF receptor associated factor 3): ExTRI2; PMID 28559278
- CEP78 (centrosomal protein 78): ExTRI2; PMID 34259627
- ALB (albumin): ExTRI2 (1 up, 1 down); PMID 37095197
- CDK9 (cyclin dependent kinase 9): ExTRI2; PMID 21127351
- MOAP1 (modulator of apoptosis 1): ExTRI2 (0 up, 3 down); PMID 27721409
- ECRG4 (ECRG4 augurin precursor): ExTRI2 (0 up, 2 down); PMID 28856538

Targets with no sign in the literature, given a negative sign by the database's default rules (7):
- ESR1 (estrogen receptor 1): ExTRI2; PMID 24441042
- NR0B1 (nuclear receptor subfamily 0 group B member 1): ExTRI2; PMID 37478846
- NR1I2 (nuclear receptor subfamily 1 group I member 2): ExTRI2; PMID 24438055
- PCK1 (phosphoenolpyruvate carboxykinase 1): ExTRI2; PMID 30552140
- PPP2CA (protein phosphatase 2 catalytic subunit alpha): ExTRI2; PMID 24145130
- RNF168 (ring finger protein 168): ExTRI2; PMID 34881184, 22884692
- YWHAZ (tyrosine 3-monooxygenase/tryptophan 5-monooxygenase activation protein zeta): ExTRI2; PMID 36388433
